PyrR regulon
Streptococcus mitis B6, RegPrecise 3

Biological process: Pyrimidine metabolism
Effector: PyrR
Regulator family: RF00515
Regulog: PyrR - Streptococcaceae
Regulator type: RNA regulatory element
Size: 9 genes in 5 operons
Method: comparative genomics reconstruction; positions are relative to the first gene's start codon

Regulated operons:
Operon pyrK-pyrD
  Element: TAACCTTTAAGGGGA... at -175 (score 48.6)
  pyrK (smi_0964): Dihydroorotate dehydrogenase electron transfer subunit (EC 1.3.3.1)
  pyrD (smi_0965): Dihydroorotate dehydrogenase, catalytic subunit (EC 1.3.3.1)
Operon pyrF-pyrE
  Element: GAAAACCTTTAAAGC... at -156 (score 59.4)
  pyrF (smi_1446): Orotidine 5'-phosphate decarboxylase (EC 4.1.1.23)
  pyrE (smi_1445): Orotate phosphoribosyltransferase (EC 2.4.2.10)
Operon pyrP
  Element: AGGTTTTTAATGTCA... at -109 (score 37.5)
  pyrP (smi_1244): Xanthine/uracil permease
Operon carB
  Element: GAATTTATTTAATGG... at -315 (score 18.6)
  carB (smi_1233): Carbamoyl-phosphate synthase large chain (EC 6.3.5.5)
Operon pyrR-pyrB-carA
  Element: ATATTCCTTTAAACC... at -145 (score 68.5)
  pyrR (smi_1236): Uracil phosphoribosyltransferase (EC 2.4.2.9) / Pyrimidine operon regulatory protein PyrR
  pyrB (smi_1235): Aspartate carbamoyltransferase (EC 2.1.3.2)
  carA (smi_1234): Carbamoyl-phosphate synthase small chain (EC 6.3.5.5)
